MNXR129954: pyranose oxidase

Reaction: 2-Dehydro-D-glucose + 2,2'-azino-bis-(3-ethylbenzothiazoline-6-sulfonate) = D-glucose + Oxidized 2,2'-azino-bis(3-ethylbenzthiazoline-6-sulfonic acid)
Not balanced or not checked.
Compounds:
- 2-Dehydro-D-glucose (MNXM1104378; keggC:C02779), C6H10O6, charge 0, SMILES O=C1[C@H](O)O[C@H](CO)[C@@H](O)[C@@H]1O
- 2,2'-azino-bis-(3-ethylbenzothiazoline-6-sulfonate) (MNXM14106; metacycM:CPD-12796), C18H16N4O6S4, charge -2, SMILES CCN1C2=C(C=C(S(=O)(=O)[O-])C=C2)S/C1=N\N=C1\SC2=C(C=CC(S(=O)(=O)[O-])=C2)N1CC
- D-glucose (MNXM1364061; chebi:4167), C6H12O6, charge 0, SMILES OC[C@H]1OC(O)[C@H](O)[C@@H](O)[C@@H]1O
- Oxidized 2,2'-azino-bis(3-ethylbenzthiazoline-6-sulfonic acid) (MNXM163873; sabiorkM:20867)
EC numbers: 1.1.3.10 (pyranose oxidase)

The same reaction in each source database:
- SABIO-RK 10692: D-Glucose + Oxidized 2,2'-azino-bis(3-ethylbenzthiazoline-6-sulfonic acid) = 2-Dehydro-D-glucose + 2,2'-Azino-bis(3-ethylbenzthiazoline-6-sulfonic acid)
